MNXR178885: TRANS-RXNAVI-26524.ce.brachyexp.CPD-8256_CPD-8256

Reaction: PMF (MNXM01) [side 1] + fagopyritol A2 (MNXM727039) [side 1] = PMF (MNXM01) [side 2] + fagopyritol A2 (MNXM727039) [side 2]
Mass and charge balanced. Transport between compartments.

The same reaction in each source database:
- ModelSEED rxn29599 (TRANS-RXNAVI-26524.ce.brachyexp.CPD-8256_CPD-8256): H+ [outside] + O-alpha-D-galactopyranosyl-(1->6)-O-alpha-D-galactopyranosyl-(1->3)-1D-chiro-inositol [outside] = H+ [inside] + O-alpha-D-galactopyranosyl-(1->6)-O-alpha-D-galactopyranosyl-(1->3)-1D-chiro-inositol [inside]
